Murein Biosynthesis in Escherichia coli DH1
Subsystem of iECDH1ME8569_1439, a genome-scale metabolic model of Escherichia coli DH1. It holds 15 reactions and 10 genes.
The model file names no subsystems; reactions are grouped by the subsystem or pathway that their identifiers have in BiGG, VMH, KEGG or MetaCyc, so a group may be only a fragment of its pathway.

1. Murein polymerizing transglycosylase (MPTG)
   2 Undecaprenyl-diphospho-N-acetylmuramoyl-(N-acetylglucosamine)-L-ala-D-glu-meso-2,6-diaminopimeloyl-D-ala-D-ala [cytosol] => 2 H+ [cytosol] + Two linked disacharide pentapeptide murein units (uncrosslinked, middle of chain) [periplasm] + 2 Undecaprenyl diphosphate [cytosol]
   Genes: (mrcA [ECDH1ME8569_3275] and mviN [ECDH1ME8569_1004]) or (mrcB [ECDH1ME8569_0143] and mviN [ECDH1ME8569_1004]) or (mviN [ECDH1ME8569_1004] and pbpC [ECDH1ME8569_2446])

2. Murein L,D-carboxypeptidase (murein5p5p) (periplasm) (MLDCP2App), EC 3.4.17.13
   H2O + Two linked disacharide pentapeptide murein units (uncrosslinked, middle of chain) => D-Alanyl-D-alanine + Two linked disacharide pentapeptide and tripeptide murein units (uncrosslinked, middle of chain)  (periplasm)

3. Murein D,D-carboxypeptidase (murein5p3p) (periplasm) (MDDCP5pp), EC 3.4.16.4
   H2O + Two linked disacharide pentapeptide and tripeptide murein units (uncrosslinked, middle of chain) => D-Alanine + Two linked disacharide tetrapeptide and tripeptide murein units (uncrosslinked, middle of chain)  (periplasm)
   Genes: dacA [ECDH1ME8569_0601] or dacB [ECDH1ME8569_3071] or dacC [ECDH1ME8569_0791] or dacD [ECDH1ME8569_1946]

4. Murein L,D-carboxypeptidase (murein4p3p) (periplasm) (MLDCP2Bpp), EC 3.4.17.13
   H2O + Two linked disacharide tetrapeptide and tripeptide murein units (uncrosslinked, middle of chain) => D-Alanine + Two linked disacharide tripeptide murein units (uncrosslinked, middle of chain)  (periplasm)

5. Murein crosslinking transpeptidase 1A:(A2pm->D-ala) (periplasm) (MCTP1App)
   Two linked disacharide pentapeptide murein units (uncrosslinked, middle of chain) => D-Alanine + Two disacharide linked murein units, pentapeptide crosslinked tetrapeptide (A2pm->D-ala) (middle of chain)  (periplasm)
   Genes: ftsI [ECDH1ME8569_0081] or mrdA [ECDH1ME8569_0604] or mrcB [ECDH1ME8569_0143] or mrcA [ECDH1ME8569_3275]

6. Murein D,D-carboxypeptidase (murein5px4p) (periplasm) (MDDCP1pp), EC 3.4.16.4
   H2O + Two disacharide linked murein units, pentapeptide crosslinked tetrapeptide (A2pm->D-ala) (middle of chain) => D-Alanine + Two disacharide linked murein units, tetrapeptide corsslinked tetrapeptide (A2pm->D-ala) (middle of chain)  (periplasm)
   Genes: dacA [ECDH1ME8569_0601] or dacB [ECDH1ME8569_3071] or dacC [ECDH1ME8569_0791] or dacD [ECDH1ME8569_1946]

7. Murein L,D-carboxypeptidase (murein5px4p) (periplasm) (MLDCP1App), EC 3.4.17.13
   H2O + Two disacharide linked murein units, pentapeptide crosslinked tetrapeptide (A2pm->D-ala) (middle of chain) => D-Alanyl-D-alanine + Two disacharide linked murein units, tripeptide crosslinked tetrapeptide (A2pm->D-ala) (middle of chain)  (periplasm)

8. Murein crosslinking transpeptidase 1B:(A2pm->A2pm) (periplasm) (MCTP1Bpp)
   Two linked disacharide pentapeptide murein units (uncrosslinked, middle of chain) => D-Alanyl-D-alanine + Two disacharide linked murein units, pentapeptide corsslinked tripeptide (A2pm->A2pm) (middle of chain)  (periplasm)
   Genes: mrcB [ECDH1ME8569_0143] or mrcA [ECDH1ME8569_3275]

9. Murein L,D-carboxypeptidase (murein5px3p) (periplasm) (MLDCP3App), EC 3.4.17.13
   H2O + Two disacharide linked murein units, pentapeptide corsslinked tripeptide (A2pm->A2pm) (middle of chain) => D-Alanyl-D-alanine + Two disacharide linked murein units, tripeptide crosslinked tripeptide (A2pm->A2pm) (middle of chain)  (periplasm)

10. Murein D,D-carboxypeptidase (murein5p5p) (periplasm) (MDDCP3pp), EC 3.4.16.4
   H2O + Two linked disacharide pentapeptide murein units (uncrosslinked, middle of chain) => D-Alanine + Two linked disacharide pentapeptide and tetrapeptide murein units (uncrosslinked, middle of chain)  (periplasm)
   Genes: dacA [ECDH1ME8569_0601] or dacB [ECDH1ME8569_3071] or dacC [ECDH1ME8569_0791] or dacD [ECDH1ME8569_1946]

11. Murein D,D-carboxypeptidase (murein5p4p) (periplasm) (MDDCP4pp), EC 3.4.16.4
   H2O + Two linked disacharide pentapeptide and tetrapeptide murein units (uncrosslinked, middle of chain) => D-Alanine + Two linked disacharide tetrapeptide murein units (uncrosslinked, middle of chain)  (periplasm)
   Genes: dacA [ECDH1ME8569_0601] or dacB [ECDH1ME8569_3071] or dacC [ECDH1ME8569_0791] or dacD [ECDH1ME8569_1946]

12. Murein L,D-carboxypeptidase (murein4p4p) (periplasm) (MLDCP1Bpp), EC 3.4.17.13
   H2O + Two linked disacharide tetrapeptide murein units (uncrosslinked, middle of chain) => D-Alanine + Two linked disacharide tetrapeptide and tripeptide murein units (uncrosslinked, middle of chain)  (periplasm)

13. Murein polymerizing transglycosylase 2 (three linked units) (MPTG2)
   Two linked disacharide pentapeptide murein units (uncrosslinked, middle of chain) [periplasm] + Undecaprenyl-diphospho-N-acetylmuramoyl-(N-acetylglucosamine)-L-ala-D-glu-meso-2,6-diaminopimeloyl-D-ala-D-ala [cytosol] => H+ [cytosol] + Three linked disacharide pentapeptide murein units (uncrosslinked, middle of chain) [periplasm] + Undecaprenyl diphosphate [cytosol]
   Genes: (mrcA [ECDH1ME8569_3275] and mviN [ECDH1ME8569_1004]) or (mrcB [ECDH1ME8569_0143] and mviN [ECDH1ME8569_1004]) or (mviN [ECDH1ME8569_1004] and pbpC [ECDH1ME8569_2446])

14. Murein crosslinking transpeptidase 1A:(A2pm->D-ala) (periplasm) (MCTP2App)
   Three linked disacharide pentapeptide murein units (uncrosslinked, middle of chain) => 2 D-Alanine + Three disacharide linked murein units (pentapeptide crosslinked tetrapeptide (A2pm->D-ala) tetrapeptide corsslinked tetrapeptide (A2pm->D-ala)) (middle of chain)  (periplasm)
   Genes: ftsI [ECDH1ME8569_0081] or mrdA [ECDH1ME8569_0604] or mrcA [ECDH1ME8569_3275] or mrcB [ECDH1ME8569_0143]

15. Murein D,D-carboxypeptidase (murein5px4px4p) (periplasm) (MDDCP2pp), EC 3.4.16.4
   H2O + Three disacharide linked murein units (pentapeptide crosslinked tetrapeptide (A2pm->D-ala) tetrapeptide corsslinked tetrapeptide (A2pm->D-ala)) (middle of chain) => D-Alanine + Three disacharide linked murein units (tetrapeptide crosslinked tetrapeptide (A2pm->D-ala) & tetrapeptide corsslinked tetrapeptide (A2pm->D-ala)) (middle of chain)  (periplasm)
   Genes: dacA [ECDH1ME8569_0601] or dacB [ECDH1ME8569_3071] or dacC [ECDH1ME8569_0791] or dacD [ECDH1ME8569_1946]

Genes: dacA, dacB, dacC, dacD, ftsI, mrdA, mrcB, mrcA, mviN, pbpC